Ligand: BTB07018
Type: synthetic organic

Targets:
1. Aminopeptidase N [ANPEP] (inhibitor, inhibition; pKi 6.0; human; PMID 28964831)
2. Aminopeptidase N (inhibitor, inhibition; pKi 5.7; pig; PMID 28964831)